Reaction: H(+) [side 1] + ADP [side 1] + Quaternary-Amines [side 1] + phosphate [side 1] = ATP [side 1] + Quaternary-Amines [side 2] + H2O [side 1]
Mass and charge balanced. Transport between compartments.

The same reaction in each source database:
- ModelSEED: H2O [inside] + ATP [inside] + Quaternary-Amines [outside] = ADP [inside] + Phosphate [inside] + H+ [inside] + Quaternary-Amines [inside]

Names: quaternary-amine-transporting ATPase; 3.6.3.32-RXN.ce; ATP phosphohydrolase (quaternary-amine-importing); RXN-8638.cp
EC numbers: 3.6.3.32 (Transferred entry: 7.6.2.9); 7.6.2.h
Source identifiers: ModelSEED rxn18669, ModelSEED rxn28407
MetaNetX MNXR174978
